# GRIK3
Organism: Homo sapiens
Identifier: Q13003
Protein name: Glutamate receptor ionotropic, kainate 3

Regulation collected from pathway and interaction resources:
GLS2+SLC17A6 complex acts on GRIK3 [CellChatDB, CellPhoneDB; PMID 14612154, 24155668]
GLS2+SLC17A7 complex acts on GRIK3 [CellChatDB, CellPhoneDB; PMID 14612154, 24155668]
GLS2+SLC17A8 complex acts on GRIK3 [CellChatDB, CellPhoneDB; PMID 14612154, 24155668]
GLS2+SLC1A1 complex acts on GRIK3 [CellChatDB, CellPhoneDB; PMID 14612154, 24155668]
GLS2+SLC1A2 complex acts on GRIK3 [CellChatDB, CellPhoneDB; PMID 14612154, 24155668]
GLS2+SLC1A3 complex acts on GRIK3 [CellChatDB, CellPhoneDB; PMID 14612154, 24155668]
GLS2+SLC1A6 complex acts on GRIK3 [CellChatDB, CellPhoneDB; PMID 14612154, 24155668]
GLS2+SLC1A7 complex acts on GRIK3 [CellChatDB, CellPhoneDB; PMID 14612154, 24155668]
GLS+SLC17A6 complex acts on GRIK3 [CellChatDB, CellPhoneDB; PMID 14612154, 24155668]
GLS+SLC17A7 complex acts on GRIK3 [CellChatDB, CellPhoneDB; PMID 14612154, 24155668]
GLS+SLC17A8 complex acts on GRIK3 [CellChatDB, CellPhoneDB; PMID 14612154, 24155668]
GLS+SLC1A1 complex acts on GRIK3 [CellChatDB, CellPhoneDB; PMID 14612154, 24155668]
GLS+SLC1A2 complex acts on GRIK3 [CellChatDB, CellPhoneDB; PMID 14612154, 24155668]
GLS+SLC1A3 complex acts on GRIK3 [CellChatDB, CellPhoneDB; PMID 14612154, 24155668]
GLS+SLC1A6 complex acts on GRIK3 [CellChatDB, CellPhoneDB; PMID 14612154, 24155668]
GLS+SLC1A7 complex acts on GRIK3 [CellChatDB, CellPhoneDB; PMID 14612154, 24155668]
TRIM28 (Transcription intermediary factor 1-beta) regulates transcription of GRIK3 [PAZAR; PMID 17542650]
hsa-miR-331 targets the mRNA of GRIK3 [miRTarBase; PMID 32565953]

Intercellular roles and location: cell surface, extracellular, intracellular, ion channel, plasma membrane, plasma membrane transmembrane, receptor, transmembrane, transporter